AT-rich interactive domain-containing protein 4A
KEGG ortholog K19194
Symbol: ARID4A, RBP1

## Functional classification
  KEGG Orthology (KO) > Brite Hierarchies > Protein families: genetic information processing > Transcription factors
  KEGG Orthology (KO) > Brite Hierarchies > Protein families: genetic information processing > Chromosome and associated proteins
  Transcription factors > Eukaryotic type > Helix-turn-helix > ARID
  Chromosome and associated proteins > Eukaryotic type > Histone modification proteins > HDAC complexes > Sin3A-HDAC complex

## Genes in model organisms
  Homo sapiens (human): ARID4A
  Mus musculus (house mouse): Arid4a
  Rattus norvegicus (rat): Arid4a
  Danio rerio (zebrafish): arid4a

## References
  Meehan WJ et al. Breast cancer metastasis suppressor 1 (BRMS1) forms complexes with retinoblastoma-binding protein 1 (RBP1) and the mSin3 histone deacetylase complex and represses transcription. J Biol Chem 279:1562-9 (2004) doi:10.1074/jbc.M307969200
